2-[4-[3-(6-quinolinylmethyl)-5-triazolo[4,5-b]pyrazinyl]-1-pyrazolyl]ethanol
Type: chemical
Organism: Homo sapiens
Identifier: CHEBI:91425

Targets:
- 2-[4-[3-(6-quinolinylmethyl)-5-triazolo[4,5-b]pyrazinyl]-1-pyrazolyl]ethanol (chemical) down-regulates MET by chemical inhibition. Other